# PslB (pslB, PA2232)

Organism: Pseudomonas aeruginosa PAO1
Location: Cytoplasmic
General function: biofilm formation, polysaccharide biosynthetic process, biosynthetic process, polysaccharide metabolic process, single-species biofilm formation, extracellular polysaccharide biosynthetic process
Specific function: nucleotidyltransferase activity, mannose isomerase activity